Equation: a fatty acyl-[ACP] + malonyl-[ACP] + H(+) = a 3-oxoacyl-[ACP] + holo-[ACP] + CO2
Left side:
- a fatty acyl-[ACP]: GENERIC:14125; reactive part O-(S-fatty acylpantetheine-4'-phosphoryl)-L-serine residue (CHEBI:138651)
- malonyl-[ACP]: GENERIC:9623; reactive part O-(S-malonylpantetheine-4'-phosphoryl)-L-serine residue (CHEBI:78449)
- H(+) [hydron]: CHEBI:15378; formula H, charge 1; SMILES [H+]
Right side:
- a 3-oxoacyl-[ACP]: GENERIC:9916; reactive part O-(S-3-oxoacylpantetheine-4'-phosphoryl)-L-serine residue (CHEBI:78776)
- holo-[ACP]: GENERIC:9685; reactive part O-(pantetheine-4'-phosphoryl)-L-serine residue (CHEBI:64479)
- CO2 [carbon dioxide]: CHEBI:16526; formula CO2, charge 0; SMILES O=C=O
Reaction SMILES (left to right): *N[C@@H](COP(=O)([O-])OCC(C)(C)[C@@H](O)C(=O)NCCC(=O)NCCSC(*)=O)C(*)=O.*N[C@@H](COP(=O)([O-])OCC(C)(C)[C@@H](O)C(=O)NCCC(=O)NCCSC(=O)CC(=O)[O-])C(*)=O.[H+]>>*N[C@@H](COP(=O)([O-])OCC(C)(C)[C@@H](O)C(=O)NCCC(=O)NCCSC(=O)CC(*)=O)C(*)=O.*N[C@@H](COP(=O)([O-])OCC(C)(C)[C@@H](O)C(=O)NCCC(=O)NCCS)C(*)=O.O=C=O
Status: approved, chemically balanced.
General form of 21 reaction(s):
- (11Z)-hexadecenoyl-[ACP] + malonyl-[ACP] + H(+) = 3-oxo-(13Z)-octadecenoyl-[ACP] + holo-[ACP] + CO2 (RHEA:14565)
- acetyl-[ACP] + malonyl-[ACP] + H(+) = 3-oxobutanoyl-[ACP] + holo-[ACP] + CO2 (RHEA:41800)
- butanoyl-[ACP] + malonyl-[ACP] + H(+) = 3-oxohexanoyl-[ACP] + holo-[ACP] + CO2 (RHEA:41820)
- hexanoyl-[ACP] + malonyl-[ACP] + H(+) = 3-oxooctanoyl-[ACP] + holo-[ACP] + CO2 (RHEA:41836)
- octanoyl-[ACP] + malonyl-[ACP] + H(+) = 3-oxodecanoyl-[ACP] + holo-[ACP] + CO2 (RHEA:41852)
- decanoyl-[ACP] + malonyl-[ACP] + H(+) = 3-oxododecanoyl-[ACP] + holo-[ACP] + CO2 (RHEA:41868)
- dodecanoyl-[ACP] + malonyl-[ACP] + H(+) = 3-oxotetradecanoyl-[ACP] + holo-[ACP] + CO2 (RHEA:41884)
- tetradecanoyl-[ACP] + malonyl-[ACP] + H(+) = 3-oxohexadecanoyl-[ACP] + holo-[ACP] + CO2 (RHEA:41900)
- hexadecanoyl-[ACP] + malonyl-[ACP] + H(+) = 3-oxooctadecanoyl-[ACP] + holo-[ACP] + CO2 (RHEA:41916)
- butanoyl-CoA + malonyl-[ACP] + H(+) = 3-oxohexanoyl-[ACP] + CO2 + CoA (RHEA:42248)
- pentanoyl-CoA + malonyl-[ACP] + H(+) = 3-oxoheptanoyl-[ACP] + CO2 + CoA (RHEA:42252)
- heptanoyl-CoA + malonyl-[ACP] + H(+) = 3-oxononanoyl-[ACP] + CO2 + CoA (RHEA:42260)
- 2-methylpropanoyl-CoA + malonyl-[ACP] + H(+) = 4-methyl-3-oxopentanoyl-[ACP] + CO2 + CoA (RHEA:42268)
- 3-methylbutanoyl-CoA + malonyl-[ACP] + H(+) = 5-methyl-3-oxohexanoyl-[ACP] + CO2 + CoA (RHEA:42272)
- (2S)-2-methylbutanoyl-CoA + malonyl-[ACP] + H(+) = (4S)-4-methyl-3-oxohexanoyl-[ACP] + CO2 + CoA (RHEA:42276)
- octadecanoyl-[ACP] + malonyl-[ACP] + H(+) = 3-oxoeicosanoyl-[ACP] + holo-[ACP] + CO2 (RHEA:47824)
- (7Z)-tetradecenoyl-[ACP] + malonyl-[ACP] + H(+) = 3-oxo-(9Z)-hexadecenoyl-[ACP] + holo-[ACP] + CO2 (RHEA:54924)
- (3Z)-decenoyl-[ACP] + malonyl-[ACP] + H(+) = 3-oxo-(5Z)-dodecenoyl-[ACP] + holo-[ACP] + CO2 (RHEA:54940)
- (9Z)-hexadecenoyl-[ACP] + malonyl-[ACP] + H(+) = 3-oxo-(11Z)-octadecenoyl-[ACP] + holo-[ACP] + CO2 (RHEA:55040)
- an ultra-long-chain di-unsaturated fatty acyl-[ACP] + malonyl-[ACP] + H(+) = a 3-oxo-ultra-long-chain di-unsaturated fatty acyl-[ACP] + holo-[ACP] + CO2 (RHEA:65308)
- an ultra-long-chain mono-unsaturated fatty acyl-[ACP] + malonyl-[ACP] + H(+) = a 3-oxo-ultra-long-chain mono-unsaturated fatty acyl-[ACP] + holo-[ACP] + CO2 (RHEA:65312)

Enzymes curated in Swiss-Prot (58 proteins, 47 organisms):
- Arabidopsis thaliana (Mouse-ear cress): KAS1 (P52410); KAS (Q8L3X9; physiological direction left-to-right; experimental; PMID:28202596); KAS2 (Q9C9P4; experimental; PMID:12232312)
- Escherichia coli (strain K12): fabB (P0A953; physiological direction left-to-right; experimental; PMID:19679654, PMID:22017312, PMID:8910376, PMID:9013860); fabF (P0AAI5; physiological direction left-to-right; experimental; PMID:22017312, PMID:9013860)
- Homo sapiens (Human): FASN (P49327; physiological direction left-to-right; experimental; PMID:26851298, PMID:7567999, PMID:8962082, PMID:9356448); OXSM (Q9NWU1; physiological direction left-to-right; experimental; PMID:15668256)
- Mus musculus (Mouse): Fasn (P19096; physiological direction left-to-right; experimental; PMID:31811668); Oxsm (Q9D404; physiological direction left-to-right; by similarity)
- Rattus norvegicus (Rat): Fasn (P12785; physiological direction left-to-right; experimental; PMID:15715522, PMID:8250834, PMID:8756713)
- Aspergillus nidulans (Emericella nidulans): fasA (P78615)
- Aspergillus nidulans (strain FGSC A4 / ATCC 38163 / CBS 112.46 / NRRL 194 / M139) (Emericella nidulans): stcJ (Q00681; by similarity); atnF (Q5AV00; by sequence model); pkiB (Q5B7V0; by similarity)
- Aspergillus oryzae (strain ATCC 42149 / RIB 40) (Yellow koji mold): oryfasA (Q2TXF0; by similarity)
- Aspergillus parasiticus (strain ATCC 56775 / NRRL 5862 / SRRC 143 / SU-1): aflA (Q8TGA2; by sequence model)
- Bacillus subtilis (strain 168): fabF (O34340; by similarity)
- Bos taurus (Bovine): OXSM (Q0VCA7; physiological direction left-to-right; by similarity); FASN (Q71SP7; physiological direction left-to-right; curator inference; PMID:16772574)
- Buchnera aphidicola subsp. Acyrthosiphon pisum (strain APS) (Acyrthosiphon pisum symbiotic bacterium): fabB (P57193; physiological direction left-to-right; by similarity)
- Buchnera aphidicola subsp. Baizongia pistaciae (strain Bp): fabB (Q89AY4; physiological direction left-to-right; by similarity)
- Buchnera aphidicola subsp. Schizaphis graminum (strain Sg): fabB (Q8KA28; physiological direction left-to-right; by similarity)
- Candida albicans (Yeast): FAS2 (P43098)
- Cochliobolus carbonum (Maize leaf spot fungus) (Bipolaris zeicola): TOXH (S5NIA2; by sequence model)
- Coxiella burnetii (strain RSA 493 / Nine Mile phase I): fabF (Q83E37; by similarity)
- Dothistroma septosporum (Red band needle blight fungus) (Mycosphaerella pini): hexA (A7TUG9; by sequence model)
- Dothistroma septosporum (strain NZE10 / CBS 128990) (Red band needle blight fungus) (Mycosphaerella pini): hexA (M2YJJ3; by sequence model)
- Escherichia coli O157:H7: fabF (P0AAI7; by similarity)
- Escherichia coli O6:H1 (strain CFT073 / ATCC 700928 / UPEC): fabB (P0A954; physiological direction left-to-right; by similarity); fabF (P0AAI6; by similarity)
- Gallus gallus (Chicken): FASN (P12276; physiological direction left-to-right; curator inference; PMID:6654913)
- Gibberella fujikuroi (strain CBS 195.34 / IMI 58289 / NRRL A-6831) (Bakanae and foot rot disease fungus) (Fusarium fujikuroi): apf5 (S0DL59; curator inference; PMID:25058475)
- Gibberella zeae (strain ATCC MYA-4620 / CBS 123657 / FGSC 9075 / NRRL 31084 / PH-1) (Wheat head blight fungus) (Fusarium graminearum): FG00036 (I1R9A6; by similarity)
- Haemophilus influenzae (strain ATCC 51907 / DSM 11121 / KW20 / Rd): fabB (P43710; physiological direction left-to-right; by similarity)
- Hordeum vulgare (Barley): KAS12 (P23902)
- Lachancea kluyveri (Yeast) (Saccharomyces kluyveri): FAS2 (Q765N2)
- Lodderomyces parapsilosis (strain CDC 317 / ATCC MYA-4646) (Yeast) (Candida parapsilosis): FAS2 (G8BAW7)
- Monascus ruber (Mold): pigJ (A0A1D5AG16; by similarity)
- Mycobacterium bovis (strain ATCC BAA-935 / AF2122/97): pks15/1 (Q7TXK8; by sequence model)
- Mycobacterium marinum (strain ATCC BAA-535 / M): pks15/1 (B2HIL7; by sequence model)
- Penicillium patulum (Penicillium griseofulvum): FAS2 (P15368)
- Pseudomonas aeruginosa (strain UCBPP-PA14): fabB (Q02K94; physiological direction left-to-right; by similarity)
- Rhizobium meliloti (strain 1021) (Ensifer meliloti) (Sinorhizobium meliloti): fabF (P56902; by similarity)
- Saccharomyces cerevisiae (strain ATCC 204508 / S288c) (Baker's yeast): FAS2 (P19097); CEM1 (P39525)
- Schizosaccharomyces pombe (strain 972 / ATCC 24843) (Fission yeast): SPBC887.13c (O94297; physiological direction left-to-right; by similarity); fas2 (Q10289)
- Shigella flexneri: fabF (P0AAI8; by similarity)
- Staphylococcus aureus: fabF (Q5TKS0; by similarity)
- Staphylococcus aureus (strain COL): fabF (Q5HHA1; by similarity)
- Staphylococcus aureus (strain MRSA252): fabF (Q6GIA3; by similarity)
- Staphylococcus aureus (strain MSSA476): fabF (Q6GAU2; by similarity)
- Staphylococcus aureus (strain MW2): fabF (Q8NXE1; by similarity)
- Staphylococcus aureus (strain Mu50 / ATCC 700699): fabF (Q99VA6; by similarity)
- Staphylococcus aureus (strain N315): fabF (Q7A6F8; by similarity)
- Synechocystis sp. (strain ATCC 27184 / PCC 6803 / Kazusa): fabF (P73283; by similarity)
- Vibrio cholerae serotype O1 (strain ATCC 39315 / El Tor Inaba N16961): fabF (Q9KQH9; by similarity)
- Vibrio harveyi (Beneckea harveyi): fabF (P55338; by similarity)

Literature: PMID:7002930, PMID:15668256, PMID:5327099, PMID:237914

Enzyme classification: EC 2.3.1.41, beta-ketoacyl-[acyl-carrier-protein] synthase I
Gene Ontology function: GO:0004315 3-oxoacyl-[acyl-carrier-protein] synthase activity
Cross-references: EcoCyc 3-OXOACYL-ACP-SYNTH-RXN; MetaCyc 3-OXOACYL-ACP-SYNTH-RXN; KEGG R02768
Rhea entry RHEA:22836.
